EC 4.2.3.195: rhizathalene A synthase

Reaction catalysed:
- (2E,6E,10E)-geranylgeranyl diphosphate = rhizathalene A + diphosphate
Comments:
- The enzyme was identified in the roots of the plant Arabidopsis thaliana (thale cress).
- The product is a semivolatile diterpene that acts as a local antifeedant in belowground direct defense against root-feeding insects.
Class: Lyases (EC 4.-.-.-) > Carbon-oxygen lyases (EC 4.2.-.-) > Acting on phosphates (EC 4.2.3.-)
Rhea reactions: (2E,6E,10E)-geranylgeranyl diphosphate = rhizathalene A + diphosphate (RHEA:55216)
Cofactors recorded on its proteins: Mg(2+) (1), Mn(2+) (1)
Pathways recorded on its proteins:
- Secondary metabolite biosynthesis; terpenoid biosynthesis (1)

Swiss-Prot proteins (1 in 1 organisms):
- Arabidopsis thaliana (Mouse-ear cress): TPS08 (O65435)
